T-box(Pro) regulon
Clostridium perfringens ATCC 13124, RegPrecise 3

Biological process: Amino acid metabolism
Effector: Pro-tRNA
Regulator family: RF00230
Regulog: T-box(Pro) - Clostridiaceae
Regulator type: RNA regulatory element
Size: 1 genes in 1 operons
Method: comparative genomics reconstruction; positions are relative to the first gene's start codon

Regulated operons:
- proS. Element: TGTAAAGACTGTGAA... at -273 (score 83.1). Genes: proS (CPF_2738): Prolyl-tRNA synthetase (EC 6.1.1.15) ## Bacterial type.
